Targets of c-di-GMP

Organism: Bacillus subtilis 168
Source: SubtiWiki functional category

Genes and their functions:
- comFB (BSU_35460): compentence
   product: negative effector of motility
   cofactors: Zn2+ [PMID 25423369]
   effectors: binds c-di-GMP, KD: 0.17 μM [PMID 40966295]; binds c-di-AMP, KD: 121 μM [PMID 40966295]
   localization: forms dimers [PMID 25423369]; cytoplasma [PMID 25423369]; localizes to one or both cell poles [PMID 21278288]
- motI (BSU_22910): control of motA activity
   product: c-di-GMP receptor protein
   cofactors: c-di-GMP [PMID 22821967]
   effectors: binding of c-di-GMP stimulates the inhibitory interaction with motA [PMID 22821967]
   localization: forms motA-dependent spots at the membrane [PMID 29196522]
- ydaK (BSU_04280): unknown
   product: putative c-di-GMP receptor protein, general stress protein
   cofactors: binds c-di-GPM at high concentration (K(D) for c-di-GMP: 1.1 myM) [PMID 23893111]
   localization: cell membrane, forms clusters at the cell poles and septa (with ydaM and ydaN) [PMID 27897378]
- ykuI (BSU_14090): unknown
   product: c-di-GMP binding protein

Parent categories: Information processing > Targets of second messengers
